Drug: Tolciclate (JAN/USAN/INN)
KEGG drug D01384

[Properties]
Formula: C20H21NOS
Exact mass: 323.1344
Mol weight: 323.45

[Efficacy]
Antifungal, Ergosterol biosynthesis inhibitor

[Targets]
squalene epoxidase

[Pathways of the targets]
Steroid biosynthesis (ko00100)

[Classification]
Anatomical Therapeutic Chemical (ATC) classification > D DERMATOLOGICALS > D01 ANTIFUNGALS FOR DERMATOLOGICAL USE > D01A ANTIFUNGALS FOR TOPICAL USE > D01AE Other antifungals for topical use > D01AE19 Tolciclate
Risk category of Japanese OTC drugs > Second-class OTC drugs > Inorganic and organic chemicals > Tolciclate
Antimicrobials > Antifungals > Ergosterol biosynthesis inhibitor > Other ergosterol biosynthesis inhibitor
Rx-to-OTC switch list in Japan [br08314.html]

[Comment]
Thiocarbamete
ATC code: D01AE19

[Cross-references]
CAS: 50838-36-3
PubChem: 7848447
ChEBI: 32242
LigandBox: D01384
J-GLOBAL: J4.426A
